Glycerophospholipid metabolism in Campylobacter lari (strain RM2100 / D67 / ATCC BAA-1060)

Class: Membrane lipid metabolism

Member: Glycerol-3-phosphate dehydrogenase [NAD(P)+], gene gpsA (Cla_1206), UniProt B9KD88, EC 1.1.1.94
  dihydroxyacetone phosphate + NADH + H(+) => sn-glycerol 3-phosphate + NAD(+) [RHEA:11092]
  dihydroxyacetone phosphate + NADPH + H(+) => sn-glycerol 3-phosphate + NADP(+) [RHEA:11096]
  Location: Cytoplasm
  Evidence for the pathway: by sequence model
